two-component sensor (fleS, PA1098)

Organism: Pseudomonas aeruginosa PAO1
Location: Cytoplasmic Membrane
General function: phosphorelay signal transduction system, phosphorylation, signal transduction
Specific function: phosphorelay sensor kinase activity, phosphorelay sensor kinase activity, transferase activity, transferring phosphorus-containing groups, signal transducer activity

Gene Ontology
Function: phosphorelay sensor kinase activity; phosphorelay sensor kinase activity; transferase activity, transferring phosphorus-containing groups; signal transducer activity
Process: phosphorelay signal transduction system; phosphorylation; signal transduction